Organism: Clostridium scindens ATCC 35704
Source: RegPrecise 3
Regulator type: RNA regulatory element
Size: 3 genes in 1 operons
Method: comparative genomics reconstruction; positions are relative to the first gene's start codon

Regulated operons:
- infC-rpmI-rplT. Element: AAACAAAGTAGAGTA... at -171 (score 24.4). Genes: infC (CLOSCI_01277): Translation initiation factor 3; rpmI (CLOSCI_01278): LSU ribosomal protein L35p; rplT (CLOSCI_01279): LSU ribosomal protein L20p.

Regulon: L20_leader regulon
Biological process: Ribosome biogenesis
Regulator family: RF00558
Regulog: L20_leader - Clostridiaceae
